Kinetic measurements of one enzymatic reaction
Bacillus subtilis: tryptophan---tRNA ligase (EC 6.1.1.2).
  forward direction; rate law Michaelis-Menten; recombinant; pH 7.5, 22 °C; kcat 0.61 s^-1, concentration(unknown compound) 7e-07 M, concentration(tRNA(Trp)) 4e-08 to 2.56e-06 M, concentration(L-Tryptophan) 8e-06 M, kcat/Km(tRNA(Trp)) 2.78e+06 M^-1 s^-1, Km(tRNA(Trp)) 2.2e-07 ± 1e-08 M, concentration(ATP) 0.004 M
  forward direction; rate law Michaelis-Menten; recombinant; pH 7.5, 22 °C; kcat/Km(tRNA(Trp)) 1.13e+06 M^-1 s^-1, concentration(tRNA(Trp)) 4e-08 to 2.56e-06 M, concentration(ATP) 0.004 M, concentration(L-Tryptophan) 8e-06 M, concentration(unknown compound) 7e-07 M, kcat 0.59 s^-1, Km(tRNA(Trp)) 5.2e-07 ± 3e-08 M
  forward direction; rate law Michaelis-Menten; recombinant; pH 7.5, 22 °C; kcat 0.9 s^-1, concentration(ATP) 0.004 M, kcat/Km(L-Tryptophan) 1.24e+06 M^-1 s^-1, concentration(L-Tryptophan) 5e-07 to 8e-06 M, concentration(tRNA(Trp)) 1e-05 M, concentration(unknown compound) 7e-07 M, Km(L-Tryptophan) 7.3e-07 ± 6e-08 M
  forward direction; rate law Michaelis-Menten; recombinant; pH 7.5, 22 °C; concentration(unknown compound) 7e-07 M, kcat/Km(L-Tryptophan) 1.7e+05 M^-1 s^-1, kcat 0.4 s^-1, concentration(L-Tryptophan) 8e-06 M, concentration(tRNA(Trp)) 4e-08 to 2.56e-06 M, concentration(ATP) 0.004 M, Km(L-Tryptophan) 2.38e-06 ± 1.1e-07 M
Bacillus subtilis: tryptophan---tRNA ligase (EC 6.1.1.2), trpS (P21656). Source: Two essential regions for tRNA recognition in Bacillus subtilis tryptophanyl-tRNA synthetase (PMID 11966471).
  forward direction; rate law Michaelis-Menten; recombinant; pH 7.5, 22 °C; concentration(unknown compound) 7e-07 M, Km(tRNA(Trp)) 1.8e-07 ± 1e-08 M, concentration(tRNA(Trp)) 4e-08 to 2.56e-06 M, kcat 0.9 s^-1, kcat/Km(tRNA(Trp)) 5.02e+06 M^-1 s^-1, concentration(L-Tryptophan) 8e-06 M, concentration(ATP) 0.004 M
  forward direction; rate law Michaelis-Menten; recombinant; pH 7.5, 22 °C; concentration(tRNA(Trp)) 1e-05 M, concentration(unknown compound) 7e-07 M, concentration(L-Tryptophan) 5e-07 to 8e-06 M, concentration(ATP) 0.004 M, Km(L-Tryptophan) 2.12e-06 ± 4e-08 M, kcat/Km(L-Tryptophan) 2.9e+05 M^-1 s^-1, kcat 0.61 s^-1
  forward direction; rate law Michaelis-Menten; recombinant; pH 7.5, 22 °C; concentration(unknown compound) 7e-07 M, concentration(ATP) 0.004 M, kcat/Km(L-Tryptophan) 2.5e+05 M^-1 s^-1, Km(L-Tryptophan) 2.34e-06 ± 1e-08 M, concentration(L-Tryptophan) 8e-06 M, concentration(tRNA(Trp)) 4e-08 to 2.56e-06 M, kcat 0.59 s^-1
Bacillus subtilis: tryptophan---tRNA ligase (EC 6.1.1.2), trpS (P21656). Source: Properties and developmental roles of the lysyl- and tryptophanyl-transfer ribonucleic acid synthetases of Bacillus subtilis: common genetic origin of the corresponding spore and vegetative enzymes (PMID 4206876).
  forward direction; tissue spore; concentration(Diphosphate) 0.002 M, concentration(L-Tryptophan) 0.002 M, Km(ATP) 0.00035 M, concentration(ATP) 0 to 0.002 M
  forward direction; tissue vegetative cell; concentration(Diphosphate) 0.002 M, concentration(ATP) 0 to 0.002 M, Km(ATP) 0.00045 M, concentration(L-Tryptophan) 0.002 M
  forward direction; tissue spore; concentration(Diphosphate) 0.002 M, Km(L-Tryptophan) 1.9e-05 M, concentration(L-Tryptophan) 0 to 0.002 M, concentration(ATP) 0.002 M
  forward direction; tissue vegetative cell; concentration(L-Tryptophan) 0 to 0.002 M, concentration(Diphosphate) 0.002 M, Km(L-Tryptophan) 2.5e-05 M, concentration(ATP) 0.002 M
Escherichia coli: tryptophan---tRNA ligase (EC 6.1.1.2), trpS (P00954). Source: Escherichia coli tryptophanyl-tRNA synthetase mutants selected for tryptophan auxotrophy implicate the dimer interface in optimizing amino acid binding (PMID 8555191).
  forward direction; rate law Michaelis-Menten; recombinant; pH 7, 37 °C; concentration(tRNA(Trp)) 2e-06 M, concentration(L-Tryptophan) 2e-06 to 5e-05 M, Km(L-Tryptophan) 1.24e-05 ± 1.2e-06 M, concentration(ATP) 0.002 M, concentration(unknown compound) 3e-10 to 3e-08 M, kcat 2 ± 0.2 s^-1
  forward direction; rate law Michaelis-Menten; recombinant; pH 7, 37 °C; concentration(L-Tryptophan) 0.0006 M, concentration(tRNA(Trp)) 2e-06 M, concentration(ATP) 0 to 0.002 M, concentration(unknown compound) 3e-10 to 3e-08 M, Km(ATP) 0.00019 ± 2.5e-05 M, kcat 1.5 ± 0.12 s^-1
  forward direction; rate law Michaelis-Menten; recombinant; pH 7, 37 °C; concentration(L-Tryptophan) 0.0006 M, concentration(ATP) 0.002 M, Km(tRNA(Trp)) 3.4e-07 ± 4e-08 M, kcat 2 ± 0.03 s^-1, concentration(unknown compound) 3e-10 to 3e-08 M, concentration(tRNA(Trp)) 0 to 2e-06 M
  forward direction; concentration(Enzyme) 3e-10 to 3e-08 M, concentration(L-Tryptophan) 2e-06 to 5e-05 M, concentration(ATP) 0.002 M, concentration(tRNA(Trp)) 2e-06 M, Km(L-Tryptophan) 1.64e-05 ± 1.4e-06 M, kcat 0.01 ± 0.001 s^-1
  forward direction; concentration(ATP) 0 to 0.002 M, Km(ATP) 0.000183 ± 3e-05 M, concentration(Enzyme) 3e-10 to 3e-08 M, concentration(L-Tryptophan) 0.0006 M, kcat 0.02 ± 0.002 s^-1, concentration(tRNA(Trp)) 2e-06 M
  forward direction; concentration(tRNA(Trp)) 0 to 2e-06 M, kcat 0.02 ± 0.001 s^-1, concentration(L-Tryptophan) 0.0006 M, concentration(Enzyme) 3e-10 to 3e-08 M, concentration(ATP) 0.002 M, Km(tRNA(Trp)) 2.7e-07 ± 1e-08 M
  forward direction; concentration(Enzyme) 3e-10 to 3e-08 M, Km(tRNA(Trp)) 8.9e-07 ± 1e-08 M, concentration(tRNA(Trp)) 0 to 2e-06 M, concentration(L-Tryptophan) 0.0006 M, concentration(ATP) 0.002 M, kcat 2.4 ± 0.18 s^-1
  forward direction; kcat 2.1 ± 0.37 s^-1, concentration(tRNA(Trp)) 2e-06 M, concentration(ATP) 0 to 0.002 M, Km(ATP) 0.000201 ± 6.2e-05 M, concentration(L-Tryptophan) 0.0006 M, concentration(Enzyme) 3e-10 to 3e-08 M
  forward direction; concentration(ATP) 0.002 M, kcat 2.4 ± 0.1 s^-1, Km(L-Tryptophan) 7.4e-05 ± 7.7e-06 M, concentration(tRNA(Trp)) 2e-06 M, concentration(L-Tryptophan) 5e-05 to 0.0005 M, concentration(Enzyme) 3e-10 to 3e-08 M
  forward direction; concentration(tRNA(Trp)) 2e-06 M, concentration(ATP) 0.002 M, kcat 0.08 ± 0.003 s^-1, Km(L-Tryptophan) 7.32e-05 ± 7.6e-06 M, concentration(Enzyme) 3e-10 to 3e-08 M, concentration(L-Tryptophan) 5e-05 to 0.0005 M
  forward direction; concentration(ATP) 0 to 0.002 M, kcat 0.1 ± 0.014 s^-1, Km(ATP) 0.000161 ± 2.3e-05 M, concentration(L-Tryptophan) 0.0006 M, concentration(tRNA(Trp)) 2e-06 M, concentration(Enzyme) 3e-10 to 3e-08 M
  forward direction; Km(tRNA(Trp)) 4.5e-07 ± 8e-08 M, concentration(tRNA(Trp)) 0 to 2e-06 M, kcat 0.14 ± 0.01 s^-1, concentration(Enzyme) 3e-10 to 3e-08 M, concentration(ATP) 0.002 M, concentration(L-Tryptophan) 0.0006 M
  forward direction; concentration(ATP) 0.002 M, kcat 0.11 ± 0.006 s^-1, concentration(L-Tryptophan) 0.0006 M, concentration(Enzyme) 3e-10 to 3e-08 M, Km(tRNA(Trp)) 5.6e-07 ± 8e-08 M, concentration(tRNA(Trp)) 0 to 2e-06 M
  forward direction; concentration(L-Tryptophan) 0.0006 M, kcat 0.1 ± 0.002 s^-1, concentration(tRNA(Trp)) 2e-06 M, concentration(Enzyme) 3e-10 to 3e-08 M, concentration(ATP) 0 to 0.002 M, Km(ATP) 0.000225 ± 8e-06 M
  forward direction; concentration(Enzyme) 3e-10 to 3e-08 M, concentration(ATP) 0.002 M, concentration(L-Tryptophan) 5e-05 to 0.0005 M, kcat 0.12 ± 0.008 s^-1, concentration(tRNA(Trp)) 2e-06 M, Km(L-Tryptophan) 0.000114 ± 2.3e-05 M
  forward direction; concentration(Enzyme) 3e-10 to 3e-08 M, kcat 0.1 ± 0.004 s^-1, concentration(L-Tryptophan) 5e-05 to 0.0005 M, concentration(ATP) 0.002 M, concentration(tRNA(Trp)) 2e-06 M, Km(L-Tryptophan) 9.6e-05 ± 9.4e-06 M
  forward direction; concentration(ATP) 0 to 0.002 M, concentration(tRNA(Trp)) 2e-06 M, Km(ATP) 0.000285 ± 8e-06 M, concentration(Enzyme) 3e-10 to 3e-08 M, kcat 0.2 ± 0.08 s^-1, concentration(L-Tryptophan) 0.0006 M
  forward direction; concentration(L-Tryptophan) 0.0006 M, concentration(Enzyme) 3e-10 to 3e-08 M, concentration(tRNA(Trp)) 0 to 2e-06 M, kcat 2.5 ± 0.24 s^-1, Km(tRNA(Trp)) 2.8e-07 ± 2e-08 M, concentration(ATP) 0.002 M
  forward direction; concentration(Enzyme) 3e-10 to 3e-08 M, concentration(tRNA(Trp)) 2e-06 M, concentration(ATP) 0 to 0.002 M, kcat 2.2 ± 0.28 s^-1, concentration(L-Tryptophan) 0.0006 M, Km(ATP) 0.000216 ± 1e-05 M
  forward direction; Km(L-Tryptophan) 5.8e-06 ± 9e-07 M, kcat 2.2 ± 0.26 s^-1, concentration(tRNA(Trp)) 2e-06 M, concentration(L-Tryptophan) 5e-05 to 0.0005 M, concentration(ATP) 0.002 M, concentration(Enzyme) 3e-10 to 3e-08 M
  forward direction; concentration(tRNA(Trp)) 2e-06 M, concentration(ATP) 0.002 M, kcat 2.2 ± 0.4 s^-1, concentration(L-Tryptophan) 5e-05 to 0.0005 M, concentration(Enzyme) 3e-10 to 3e-08 M, Km(L-Tryptophan) 0.000215 ± 3.6e-05 M
  forward direction; concentration(ATP) 0 to 0.002 M, kcat 1.9 ± 0.36 s^-1, concentration(Enzyme) 3e-10 to 3e-08 M, Km(ATP) 0.000178 ± 6.7e-05 M, concentration(L-Tryptophan) 0.0006 M, concentration(tRNA(Trp)) 2e-06 M
  forward direction; Km(tRNA(Trp)) 6.5e-07 ± 1.2e-07 M, kcat 1.05 ± 0.3 s^-1, concentration(ATP) 0.002 M, concentration(tRNA(Trp)) 0 to 2e-06 M, concentration(L-Tryptophan) 0.0006 M, concentration(Enzyme) 3e-10 to 3e-08 M
  forward direction; concentration(ATP) 0.002 M, concentration(Enzyme) 3e-10 to 3e-08 M, concentration(tRNA(Trp)) 0 to 2e-06 M, kcat 0.26 ± 0.02 s^-1, concentration(L-Tryptophan) 0.0006 M, Km(tRNA(Trp)) 5.6e-07 ± 8e-08 M
  forward direction; concentration(tRNA(Trp)) 2e-06 M, concentration(L-Tryptophan) 0.0006 M, Km(ATP) 0.000177 ± 3e-06 M, concentration(Enzyme) 3e-10 to 3e-08 M, concentration(ATP) 0 to 0.002 M, kcat 0.1 ± 0.002 s^-1
  forward direction; concentration(L-Tryptophan) 5e-05 to 0.0005 M, concentration(ATP) 0.002 M, concentration(tRNA(Trp)) 2e-06 M, kcat 0.6 ± 0.002 s^-1, Km(L-Tryptophan) 4.8e-05 ± 4e-06 M, concentration(Enzyme) 3e-10 to 3e-08 M

Reaction: ATP + L-Tryptophan + tRNA(Trp) <-> Diphosphate + AMP + L-Tryptophanyl-tRNA(Trp) (SABIO-RK)